MNXR182406: ubiquinol-cytochrome c2 reductase

Reaction: ubiquinol-9 (MNXM1094084) + 2 an oxidized c-type cytochrome (MNXM230) = ubiquinone-9 (MNXM1363635) + 2 H(+) (MNXM1) + 2 Cytochromes-C-Reduced (MNXM537)
Mass and charge balanced.
EC numbers: 1.10.2.2 (Transferred entry: 7.1.1.8)

The same reaction in each source database:
- ModelSEED rxn37579 (ubiquinol-cytochrome c2 reductase; 1.10.2.2-RXN.c.plantexp.CPD-9957_Cytochromes-C-Oxidized_Cytochromes-C-Reduced_UBIQUINONE-9; CoQH2-cytochrome c oxidoreductase; Cytochrome bc1 complex; QH2:cytochrome c oxidoreductase; coenzyme Q-cytochrome c reductase; coenzyme QH2-cytochrome c reductase; dihydrocoenzyme Q-cytochrome c reductase; electron transport complex III; reduced coenzyme Q-cytochrome c reductase; reduced ubiquinone-cytochrome c oxidoreductase; reduced ubiquinone-cytochrome c reductase, complex III (electron transport); ubihydroquinol:cytochrome c oxidoreductase; ubiquinol-cytochrome c oxidoreductase; ubiquinol-cytochrome c reductase, Rieske iron-sulfur polypeptide-like 1; ubiquinol-cytochrome c-2 oxidoreductase; ubiquinol-cytochrome c1 oxidoreductase; ubiquinol-cytochrome-c reductase; ubiquinone-cytochrome b-c1 oxidoreductase; ubiquinone-cytochrome c oxidoreductase; ubiquinone-cytochrome c reductase): ubiquinol(9) + 2 Cytochromes-C-Oxidized = 2 H+ + Ubiquinone-9 + 2 Cytochromes-C-Reduced
- ModelSEED rxn37581 (ubiquinol-cytochrome c2 reductase; 1.10.2.2-RXN.m.plantexp.CPD-9957_Cytochromes-C-Oxidized_Cytochromes-C-Reduced_UBIQUINONE-9; CoQH2-cytochrome c oxidoreductase; Cytochrome bc1 complex; QH2:cytochrome c oxidoreductase; coenzyme Q-cytochrome c reductase; coenzyme QH2-cytochrome c reductase; dihydrocoenzyme Q-cytochrome c reductase; electron transport complex III; reduced coenzyme Q-cytochrome c reductase; reduced ubiquinone-cytochrome c oxidoreductase; reduced ubiquinone-cytochrome c reductase, complex III (electron transport); ubihydroquinol:cytochrome c oxidoreductase; ubiquinol-cytochrome c oxidoreductase; ubiquinol-cytochrome c reductase, Rieske iron-sulfur polypeptide-like 1; ubiquinol-cytochrome c-2 oxidoreductase; ubiquinol-cytochrome c1 oxidoreductase; ubiquinol-cytochrome-c reductase; ubiquinone-cytochrome b-c1 oxidoreductase; ubiquinone-cytochrome c oxidoreductase; ubiquinone-cytochrome c reductase): ubiquinol(9) + 2 Cytochromes-C-Oxidized = 2 H+ + Ubiquinone-9 + 2 Cytochromes-C-Reduced
